3'-hydroxyhexobarbital
Mus musculus, Comparative Toxicogenomics Database, MeSH C038085

Interactions in context:
- AKR1C19 protein results in increased oxidation of 3'-hydroxyhexobarbital (PMID 15930748)
